Pathway figure: Significant differences in mRNA expression were seen for genes involved in the JNK signaling pathway between tumors arising in different CNS locations
Paper: Supratentorial and spinal pediatric ependymomas display a hypermethylated phenotype which includes the loss of tumor suppressor genes involved in the control of cell growth and death. Hazel A. Rogers, et al. Acta Neuropathol. 2012 May;123(5):711-725. PMC3316934, F4
Text mining of the figure suggests these Homo sapiens genes: GRB2, CRK, FADD, TRADD, DAXX, CRKL, LCK, TRAF2, GAB1, TAB1, IRS1, ATF2, ELK1, NFATC1

Caption: Significant differences in mRNA expression were seen for genes involved in the JNK signaling pathway between tumors arising in different CNS locations. The figure illustrates expression differences between supratentorial and posterior fossa tumors only as very few spinal tumors were analyzed at the mRNA expression level. Genes highlighted in green represent those with higher expression in supratentorial tumors and genes in pink those with higher expression in posterior fossa tumors. The majority of genes displayed higher expression in supratentorial tumors. However, MAPK10 (JNK3) and the downstream target c-Jun displayed higher expression in posterior fossa tumors. The image in the figure was taken from IPA
